Fructose and mannose metabolism in Papiliotrema laurentii
Subsystem of papla-GEM, a genome-scale metabolic model of Papiliotrema laurentii. It holds 18 reactions and 17 genes.

- D-fructose 1-phosphate <-> D-glyceraldehyde + dihydroxyacetone phosphate in the cytoplasm. D-fructose 1-phosphate D-glyceraldehyde-3-phosphate-lyase (EC 4.1.2.13), encoded by PAPLA_03603. Rhea 30851; KEGG R02568; MetaNetX MNXR99460.
- D-fructose 1,6-bisphosphate <-> dihydroxyacetone phosphate + glyceraldehyde 3-phosphate in the cytoplasm. fructose-bisphosphate aldolase (EC 4.1.2.13), encoded by PAPLA_03603. Rhea 14729; KEGG R01068; MetaNetX MNXR99459;MNXR124532.
- sedoheptulose 1,7-bisphosphate <-> D-erythrose 4-phosphate + dihydroxyacetone phosphate in the cytoplasm. sedoheptulose 1,7-bisphosphate D-glyceraldehyde-3-phosphate-lyase (EC 4.1.2.13), encoded by PAPLA_03603. Rhea 30167; KEGG R01829; MetaNetX MNXR99461.
- dihydroxyacetone phosphate <-> glyceraldehyde 3-phosphate in the cytoplasm. triose-phosphate isomerase (EC 5.3.1.1), encoded by PAPLA_00094. Rhea 18585; KEGG R01015; MetaNetX MNXR104918.
- D-glucitol + NAD -> D-fructose + H+ + NADH in the cytoplasm. D-sorbitol dehydrogenase (D-fructose producing) (EC 1.1.1.14), encoded by PAPLA_01165 or PAPLA_01206 or PAPLA_01756 or PAPLA_04370 or PAPLA_04664 or PAPLA_04803. Rhea 33031; KEGG R00875; MetaNetX MNXR104283;MNXR138822.
- ATP + D-fructose -> ADP + D-fructose 6-phosphate + H+ in the cytoplasm. hexokinase (D-fructose:ATP) (EC 2.7.1.1), encoded by PAPLA_01860 or PAPLA_03777. Rhea 16125; KEGG R00867; MetaNetX MNXR106668;MNXR138998.
- ATP + D-fructose 6-phosphate -> ADP + beta-D-fructose 2,6-bisphosphate + H+ in the cytoplasm. 6-phosphofructo-2-kinase (EC 2.7.1.105), encoded by PAPLA_05436 or PAPLA_06276. Rhea 15653; KEGG R02732; MetaNetX MNXR102508.
- beta-D-fructose 2,6-bisphosphate + H2O -> D-fructose 6-phosphate + phosphate in the cytoplasm. fructose-2,6-bisphosphate 2-phosphatase (EC 3.1.3.46), encoded by PAPLA_05436 or PAPLA_06276. Rhea 17289; KEGG R02731; MetaNetX MNXR99466.
- D-mannose 6-phosphate <-> D-fructose 6-phosphate in the cytoplasm. mannose-6-phosphate isomerase (EC 5.3.1.8), encoded by PAPLA_05632. Rhea 12356; KEGG R01819; MetaNetX MNXR101382;MNXR106679;MNXR138637.
- ATP + D-fructose 6-phosphate -> ADP + D-fructose 1,6-bisphosphate + H+ in the cytoplasm. phosphofructokinase (EC 2.7.1.11), encoded by PAPLA_01164. Rhea 16109; MetaNetX MNXR102507.
- D-fructose 1,6-bisphosphate + H2O -> D-fructose 6-phosphate + phosphate in the cytoplasm. fructose-bisphosphatase (EC 3.1.3.11), encoded by PAPLA_04632. Rhea 11064; MetaNetX MNXR99465.
- ATP + glycerone -> ADP + dihydroxyacetone phosphate + H+ in the cytoplasm. dihydroxyacetone kinase (EC 2.7.1.28, 2.7.1.29), encoded by PAPLA_04441. Rhea 15773; KEGG R01011; MetaNetX MNXR97361.
- ATP + D-glucose -> ADP + D-glucose 6-phosphate + H+ in the cytoplasm. hexokinase (D-glucose:ATP) (EC 2.7.1.1, 2.7.1.2), encoded by PAPLA_01860 or PAPLA_03777. Rhea 17825; KEGG R00299; MetaNetX MNXR100612.
- ATP + D-mannose -> ADP + D-mannose 6-phosphate + H+ in the cytoplasm. hexokinase (D-mannose:ATP) (EC 2.7.1.1), encoded by PAPLA_01860 or PAPLA_03777. Rhea 11028; KEGG R01326; MetaNetX MNXR95795;MNXR138046.
- D-mannose 1-phosphate <-> D-mannose 6-phosphate in the cytoplasm. phosphomannomutase (EC 5.4.2.8), encoded by PAPLA_00856. KEGG R01818; MetaNetX MNXR138640.
- L-glucitol + NAD -> H+ + L-sorbose + NADH in the cytoplasm. L-sorbitol dehydrogenase (L-sorbose-producing) (EC 1.1.1.14), encoded by PAPLA_01165 or PAPLA_01206 or PAPLA_01756 or PAPLA_04370 or PAPLA_04664. MetaNetX MNXR138823.
- ATP + sedoheptulose 7-phosphate -> ADP + H+ + sedoheptulose 1,7-bisphosphate in the cytoplasm. phosphofructokinase (s7p) (EC 2.7.1.11), encoded by PAPLA_01164. Rhea 31443; KEGG R01843; MetaNetX MNXR102510.
- D-mannose 1-phosphate + GTP + H+ -> diphosphate + GDP-alpha-D-mannose in the cytoplasm. mannose-1-phosphate guanylyltransferase (EC 2.7.7.13), no gene assigned. KEGG R00885; MetaNetX MNXR138572.

Genes: PAPLA_05436, PAPLA_06276, PAPLA_03603, PAPLA_01165, PAPLA_01206, PAPLA_01756, PAPLA_04370, PAPLA_04664, PAPLA_04803, PAPLA_04441, PAPLA_04632, PAPLA_01860, PAPLA_03777, PAPLA_05632, PAPLA_01164, PAPLA_00856, PAPLA_00094